Tungsten
Homo sapiens, Comparative Toxicogenomics Database, MeSH D014414

Interactions in context:
- [sodium tungstate(VI) results in increased abundance of Tungsten] which results in decreased activity of PTPN1 protein (PMID 34320920)
- [[Industrial Waste results in increased abundance of Trace Elements] which results in increased abundance of Tungsten] which affects the expression of SOD1 mRNA (PMID 34083740)
- [sodium tungstate(VI) results in increased abundance of Tungsten] which results in decreased activity of XDH protein (PMID 34320920)

Effects on cell and tissue processes:
- Tungsten affects blood vessel diameter maintenance, in Carotid Arteries (PMID 29685964)
- [sodium tungstate(VI) results in increased abundance of Tungsten] which results in decreased cellular metabolic process, in Hep G2 Cells (PMID 34320920)
- [sodium tungstate(VI) results in increased abundance of Tungsten] which results in decreased cellular metabolic process, in HEK293 Cells (PMID 34320920)
- Tungsten affects cholesterol homeostasis, in Blood (PMID 25867198)
- Tungsten affects glucose metabolic process, in Urine (PMID 25874871)
- Tungsten affects insulin metabolic process, in Blood (PMID 25867198)
- [sodium tungstate(VI) results in increased abundance of Tungsten] which results in decreased phosphatase activity, in Hep G2 Cells (PMID 34320920)
- [sodium tungstate(VI) results in increased abundance of Tungsten] which results in decreased phosphatase activity, in HEK293 Cells (PMID 34320920)
- [[Industrial Waste results in increased abundance of Trace Elements] which results in increased abundance of Tungsten] which results in decreased platelet formation, in Blood Platelets (PMID 34083740)
- [sodium tungstate(VI) results in increased abundance of Tungsten] which affects reactive oxygen species metabolic process, in Hep G2 Cells (PMID 34320920)
- [sodium tungstate(VI) results in increased abundance of Tungsten] which affects reactive oxygen species metabolic process, in HEK293 Cells (PMID 34320920)
- [[sodium tungstate(VI) results in increased abundance of Tungsten] which affects reactive oxygen species metabolic process] which results in increased abundance of Reactive Oxygen Species, in Hep G2 Cells (PMID 34320920)
- [[sodium tungstate(VI) results in increased abundance of Tungsten] which affects reactive oxygen species metabolic process] which results in increased abundance of Reactive Oxygen Species, in HEK293 Cells (PMID 34320920)
